Organism: Drosophila melanogaster

Steps, following the curated links (steps without a link are placed after those that make their inputs):

Step 1. LFT binds to FT and DS
DS:Phospho FT:DCO [plasma membrane] + 2 LFT [cytosol] → LFT:DS:Phospho FT:LFT:DCO [plasma membrane]
The small protein Lowfat (LFT) binds to the cytoplasmic domains of the cadherin domain containing transmembrane proteins Fat (FT) and Dachsous (DS). The function of LFT is currently unknown but it does appear to increase FT and DS protein levels.
Where:
  DS:Phospho FT:DCO = complex of DCO, Phospho FT, DS
  Phospho FT: with phosphorylated residue
  LFT:DS:Phospho FT:LFT:DCO = complex of 2 LFT, DCO, Phospho FT, DS
PMID: 19710173
Follows, from another pathway: FT is phosphorylated by DCO

Step 2. Phosphorylated HPO dimer phosphorylates TH
ATP + TH (Diap1) → Phospho TH (Diap1) + ADP
Compartment: cytosol
Catalyst: Phospho HPO dimer:Phospho SAV:Phospho (2 sites) WTS:Phospho MATS, protein serine/threonine kinase activity (active unit: Phospho (2 sites) WTS) (EC 2.7.11.-)
Activated Hippo (HPO) serine/threonine kinase phosphorylates Thread (TH) aka drosophila inhibitor of apoptosis protein 1 (Diap1) at unknown residues. This affects TH's stability.
Where:
  Phospho TH (Diap1): with phosphorylated residue
  Phospho HPO dimer:Phospho SAV:Phospho (2 sites) WTS:Phospho MATS = complex of Phospho (2 sites) WTS, Phospho SAV, 2 Phospho HPO, Phospho MATS
  Phospho (2 sites) WTS: with 2 x phosphorylated residue
  Phospho SAV: with phosphorylated residue
  Phospho HPO: with phosphorylated residue
  Phospho MATS: with phosphorylated residue
PMID: 12941274, 14502295
Follows, from another pathway: Phosphorylated WTS autophosphorylates; YKI is phosphorylated by and then dissociates from phosphorylated WTS

Step 3. HPO dimer binds to RASSF
RASSF + HPO dimer → HPO dimer:RASSF
Compartment: cytosol
Ras association family member (RASSF) associates with inactive Hippo (HPO) kinase homodimer through their shared SARAH (Salvador/Rassf/Hippo) domains. It should be noted that Hippo (HPO) kinase domain also associates with scaffolding protein Salvador (SAV) through SARAH domains. However, RASSF fails to bind to SAV. HPO associated with RASSF shows barely detectable levels of phosphorylation. In this complex, HPO homodimer remains unphosphorylated and inactive. Thus, RASSF restricts HPO activity by competing with SAV for binding to HPO homodimer.
Where:
  HPO dimer = complex of 2 HPO
  HPO dimer:RASSF = complex of RASSF, HPO dimer
PMID: 17174922

Genes (sub-pathways included) (15): 14-3-3epsilon, 14-3-3zeta, Diap1, Rassf, dachs, dco, ds, ex, ft, hpo, lft, mats, sav, wts, yki

These steps make up the pathway: DS ligand bound to FT receptor
Reactome R-DME-390150

Part of: Hippo/Warts pathway
Contains the pathways:
- Subcellular localisation of D (followed by: Formation of the Hippo kinase cassette; Phosphorylation-independent inhibition of YKI)
- Formation of the Hippo kinase cassette (followed by: Phosphorylation-dependent inhibition of YKI)
- Phosphorylation-dependent inhibition of YKI
- Phosphorylation-independent inhibition of YKI

Spatzle (SPZ) dimer binding leads to Toll (TL) receptor homodimerisation and activation.
PMID: 17318211